thermophilin 1277 biosynthetic gene cluster from Streptococcus thermophilus (MIBiG BGC0000561)

Organism: Streptococcus thermophilus (NCBI taxon 1308)
Biosynthetic class: ribosomal, RiPP (RiPP type Lanthipeptide)
Locus: AB434921.1
Annotation: completeness unknown, quality questionable.

Compounds
- thermophilin 1277: bioactivity: antibacterial

Genes, in cluster order
- BAJ10682.1: hypothetical protein
- BAJ10683.1: hypothetical protein
- BAJ10684.1: hypothetical protein
- tepA (BAJ10685.1): thermophilin 1277. predicted role: biosynthetic, additional; domains L_biotic_A, leader_eh
- tepM (BAJ10686.1): hypothetical bacteriocin modified enzyme. predicted role: biosynthetic; domains DUF4135, LANC_like
- tepT (BAJ10687.1): hypothetical bacteriocin transporter. predicted role: transport; domains Peptidase_C39
- tepF (BAJ10688.1): hypothetical bacteriocin immunity protein. predicted role: transport
- BAJ10689.1: hypothetical protein
- BAJ10690.1: hypothetical protein
- tepK (BAJ10691.1): hypothetical bacteriocin immunity protein
- tepR (BAJ10692.1): hypothetical bacteriocin immunity protein. predicted role: regulatory
- BAJ10693.1: hypothetical protein
- BAJ10694.1: hypothetical protein
- BAJ10695.1: hypothetical protein
- BAJ10696.1: hypothetical protein
- BAJ10697.1: hypothetical protein
- BAJ10698.1: hypothetical protein
- BAJ10699.1: hypothetical protein
- BAJ10700.1: hypothetical protein
- BAJ10701.1: hypothetical protein

References: PMID 19191960